Organism: Homo sapiens

Regulation collected from pathway and interaction resources:
1. EWSR1 (RNA-binding protein EWS) induces transcription of [this gene product] [ExTRI, NTNU.Curated; PMID 18523561]
2. WT1 (Wilms tumor protein) induces transcription of [this gene product] [ExTRI, NTNU.Curated, SIGNOR; PMID 18523561]
3. Small molecules without a cited paper, each acts on [this gene product]: 774 [CancerDrugsDB]

Intercellular roles and location: cell surface, cell surface ligand, extracellular, plasma membrane, plasma membrane transmembrane, receptor, transmembrane, transporter

Target: SLC29A4
Identifier: Q7RTT9
Protein name: Equilibrative nucleoside transporter 4